alpha-Linolenic Acid
Danio rerio, Comparative Toxicogenomics Database, MeSH D017962

Effects on cell and tissue processes:
- [Arsenic affects fatty acid metabolic process] which results in increased abundance of alpha-Linolenic Acid, in Intestines (PMID 39603049)
- [Polystyrenes results in increased abundance of Microplastics analog] inhibits the reaction [[Arsenic affects fatty acid metabolic process] which results in increased abundance of alpha-Linolenic Acid], in Intestines (PMID 39603049)
